Causal activity model. Organism: Homo sapiens.

1. G protein-coupled receptor activity, enabled by HCAR3 [direct assay: PMID 19561068]
   input: GNAI1 [PMID 37736747]
   occurs in: plasma membrane (part of adipocyte) [PMID 37736747]
   part of: adenylate cyclase-inhibiting G protein-coupled receptor signaling pathway (part of negative regulation of lipid catabolic process) [PMID 37736747]
   small-molecule activator (+): 3-hydroxyoctanoate
   directly positively regulates (+) step 2 (GNAI1 G protein activity) [direct assay: PMID 12522134]

2. G protein activity, enabled by GNAI1 [direct assay: PMID 16204467]
   occurs in: cytoplasmic side of plasma membrane [PMID 17635935]
   part of: adenylate cyclase-inhibiting G protein-coupled receptor signaling pathway [PMID 34239069]

Gene products: GNAI1, HCAR3

Model: HCAR3 inhibits lipolysis through activation of G-protein coupled receptor HCAR3 a receptor for 3-OH-octanoic acid. (Human)